Regulon: RbsR2 regulon
Organism: Agrobacterium tumefaciens str. C58 (Cereon)
Source: RegPrecise 3
Regulator type: Transcription factor
Regulation mode: repressor
Size: 6 genes in 1 operons
Method: comparative genomics reconstruction; positions are relative to the first gene's start codon
Biological process: Ribose utilization
Effector: Ribose
Regulator family: LacI
Regulator locus tag: Atu3062
Regulog: RbsR2 - Rhizobiales

Regulated operons:
Operon rbsR2-rbsA-rbsB-rbsC-COG1735-COG5426
  Sites: CTTGTAAACCGGTTTAGTAA at -86 (score 6.3); TTAGTAAATCGCTTTACAAA at -73 (score 6.2)
  rbsR2 (Atu3062): Transcriptional repressor of ribose utilization, LacI family
  rbsA (Atu3063): Ribose ABC transporter, periplasmic ribose-binding protein rbsA
  rbsB (Atu3064): Ribose ABC transporter, ATP-binding protein rbsB
  rbsC (Atu3065): Ribose ABC transporter, inner membrane protein rbsC
  COG1735 (Atu3066): phosphotriesterase-like protein
  COG5426 (Atu3067): Uncharacterized membrane protein
